# The Outer Membrane Porin (Opr) Family (TC 1.B.25)

Transporter Classification Database family. Class 1: Channels/Pores; subclass 1.B: β-Barrel Porins. Superfamily: Outer Membrane Pore-forming Protein I (OMPP-I) Superfamily. 46 transport systems.

1.B.25.1.1  OprD2; OccD1; porin D transports cationic amino acids, peptides and other compounds: lysine, arginine, histidine, ornithine, basic di- and tri-peptides, and cationic antibiotics such as imipenem (n-formimidoylthienamycin) and other penems and carbapenems (Tamber et al., 2006). The 3-d structure and drugs transported are known (4FOZ; Parkin and Khalid 2014). OprD is the vitronectin receptor. Vitronectin enhances P. aeruginosa adhesion to host epithelial cells and thereby enhances virulence (Paulsson et al. 2015). Loss promotes carbapenem resistance (Shen and Fang 2015; Cavalcanti et al. 2015). Loss results in resistance to meropenem (Fluit et al. 2019). Carbapenem resistance in difficult-to-treat P. aeruginosa strains can be mediated by loss or reduction of the OprD porin (Do Rego and Timsit 2023).
  Example: OprD2 of Pseudomonas aeruginosa (P32722) [Proteobacteria]
  Substrates: lysine, ornithine, arginine, histidine, penems, meropenem, imipenem, 2-(Biaryl)carbapenems
  Protein: oprD (P32722) - Porin D - Pseudomonas aeruginosa (strain ATCC 15692 / DSM 22644 / CIP 104116 / JCM 14847 / LMG 12228 / 1C / PRS 101 / PAO1) - 1 TMS - Cell outer membrane / Multi-pass membrane protein
  Structures: 2ODJ, 3SY7, 4FOZ
  PMIDs: 1339257, 1427017, 10984043, 8012497, 2118530, 8843159, 9636669
  Pfam: PF03573

1.B.25.1.2  OprE1 (OprE; OccK8) porin (anaerobically induced). May participate in chromate resistance (Rivera et al., 2008). The high-resolution X-ray structure and electrophysiology highlight a very narrow pore. However, transport of natural amino acids and antibiotics, among them ceftazidime, has been demonstrated (Samanta et al. 2018). As in general porins, the internal electric field favors the translocation of polar molecules by gainful energy compensation in the central constriction region. The comparatively narrow pore can undergo a substrate-induced expansion to accommodate relatively large-sized substrates (Samanta et al. 2018).
  Example: OprE1 of Pseudomonas aeruginosa (Q51510) [Gram-negative bacteria]
  Substrates: chromate(2-)
  Protein: Q51510 - OprE1 aka OPRE aka PA0291 - Pseudomonas aeruginosa - 1 TMS - Cell outer membrane / Multi-pass membrane protein
  PMIDs: 8394980, 10984043
  Pfam: PF03573

1.B.25.1.3  OprE3 (OprQ) porin (Okamoto et al. 1999).
  Example: OprE3 of Pseudomonas aeruginosa (O24779) [Gram-negative bacteria]
  Substrates: molecule
  Protein: O24779 - OprE3 aka OPRQ - Pseudomonas aeruginosa - Cell outer membrane / Multi-pass membrane protein
  PMIDs: 10338201
  Pfam: PF03573

1.B.25.1.4  PhaK phenylacetate/organic acid porin
  Example: Gram-negative bacteria PhaK of Pseudomonas putida (O84986)
  Substrates: phenylacetate, organic acid
  Protein: O84986 - PhaK - Pseudomonas putida - 1 TMS - Cell outer membrane / Multi-pass membrane protein
  PMIDs: 9600981
  Pfam: PF03573

1.B.25.1.5  GusC (UidC) putative glucuronide porin (Liang et al., 2005). Reported to enhance the activity of the UidB (GusB) glucuronide transporter (TC# 2.A.2.1.5). Glucuronide transport does not occur in strain K12 due to a variant at position 100 of the UidB protein.
  Example: GusC of E. coli (Q47706) [Gram-negative bacteria]
  Substrates: beta-D-glucosiduronic acid
  Protein: uidC (Q47706) - Membrane-associated protein UidC - Escherichia coli (strain K12) - 2 TMS - Cell outer membrane
  PMIDs: 9278503, 16738553, 15774881
  Pfam: PF03573

1.B.25.1.6  Vanillate trafficing porin, VanP. 85% identical to OprD of Acinetobacter baumannii which when mutated confers MDR (Yang et al. 2015).
  Example: VanP of Acinetobacter sp. ADP1 (Q6FDI3) [Gram-negative bacteria]
  Substrates: methyl vanillate
  Protein: ACIAD_RS04525 (Q6FDI3) - VanP - Acinetobacter sp. (strain ADP1) - Cell membrane / Multi-pass membrane protein
  PMIDs: 15514110
  Pfam: PF03573

1.B.25.1.7  OpdO pyroglutamate-specific porin (Tamber et al., 2006)Gram-negative bacteriaOpdO of Pseudomonas aeruginosa (AAG05501)
  Substrates: 5-oxoproline
  Protein: opdO (Q9I202) - OpdO aka PA2113 - Pseudomonas aeruginosa - 1 TMS - Cell membrane / Multi-pass membrane protein
  Structures: 2Y0K, 3SZV
  PMIDs: 10984043
  Pfam: PF03573

1.B.25.1.8  Anion-selective OpdK (OccK1 or OpdK) benzoate/vanillate-selective porin (Tamber et al., 2006Eren et al., 2012; Liu et al. 2012). The structure of the OpdK porin, specific for vanillate and related small aromatic acids, has been solved by x-ray crystallography (3SYS_A). It is a labile trimer with monomers of an 18 β-stranded barrel and with an inner diameter of 8Å (Biswas et al., 2008). Other substrates transported (but less well) include 4-nitrobenzoate, caproate, octanoate, carbenicillin, cefoxitin, tetracycline antibiotics, and carbapenem antibioitics (imipenem and meropenem) (Eren et al., 2012). Molecular dynamic simulations and mutant analyses have been reported (Wang et al. 2012).
  Example: OpdK of Pseudomonas aeruginosa (AAG08283) [Gram-negative bacteria]
  Substrates: anion, hexanoate, octanoate, benzoate, carbenicillin, methyl vanillate, 4-nitrobenzoic acid, tetracycline, 2-(Biaryl)carbapenems
  Protein: opdK (Q9HUR5) - OpdK aka PA4898 - Pseudomonas aeruginosa - 1 TMS - Cell membrane / Multi-pass membrane protein
  Structures: 2QTK, 2Y2X, 3SYS
  PMIDs: 10984043
  Pfam: PF03573

1.B.25.1.9  OpdP glycine-glutamate-selective porin (Tamber et al., 2006)Gram-negative bacteriaOpdP of Pseudomonas aeruginosa (AAG07889)
  Protein: opdP (Q9HVS0) - OpdP aka PA4501 - Pseudomonas aeruginosa - 1 TMS - Cell membrane / Multi-pass membrane protein
  Structures: 3SYB
  PMIDs: 10984043
  Pfam: PF03573

1.B.25.1.10  A tricarboxylate transporting porin, OdpH (Occk5) induced by and transports cis-aconitate, isocitrate and citrate; exhibits a large single channel conductance (Tamber et al., 2006; 2007). This porin exhibits a high degree of anion selectivity, and the outer core and O-antigens of LPS sterically occlude the channel entrance to decrease the diffusion constants of approaching ions (Lee et al. 2018).
  Example: OpdH of Pseudomonas aeruginosa (AAG04144) [Gram-negative bacteria]
  Substrates: citrate salt, tricarboxylic acid trianion, cis-aconitate(3-), isocitrate(3-)
  Protein: opdH (Q9I5H4) - OpdH - Pseudomonas aeruginosa - 1 TMS - Cell membrane / Multi-pass membrane protein
  Structures: 2Y0L, 3T20
  PMIDs: 10984043
  Pfam: PF03573

1.B.25.1.11  OpdB proline-selective porin (Tamber et al., 2006) Gram-negative bacteriaOpdB of Pseudomonas aeruginosa (AAG06088)
  Substrates: proline
  Protein: opdB (Q9I0E2) - OpdB - Pseudomonas aeruginosa - Cell membrane / Multi-pass membrane protein
  PMIDs: 10984043
  Pfam: PF03573

1.B.25.1.12  OpdC or OccD2 histidine-selective porin (Tamber et al., 2006). The 3-D structure and substrate spcificities are known (PDB 3SY9; Eren et al. 2012).
  Example: OpdC of Pseudomonas aeruginosa (AAG03552) [Proteobacteria]
  Substrates: histidine
  Protein: opdC (Q9I6X0) - OpdC - Pseudomonas aeruginosa - Cell membrane / Multi-pass membrane protein
  Structures: 3SY9
  PMIDs: 10984043
  Pfam: PF03573

1.B.25.1.13  Chitoporin, ChiP or YbfM of 468 aas. Takes up chitosugars such as chitobiose. It also plays a role in carbapenem (imipenem) resistance. The orthologue in Proteus mirabilis is ImpR, and that in Salmonella species is YbfM. It is subject to regulation by the small RNA, MicM (Tsai et al. 2015). Loss of OmpC and OmpF results in poor growth, by expression of chiP restores growth (Knopp and Andersson 2015).
  Example: ChiP of E. coli (P75733) [Gram-negative bacteria]
  Substrates: 2-(Biaryl)carbapenems
  Protein: chiP (P75733) - Chitoporin - Escherichia coli (strain K12) - 1 TMS
  PMIDs: 8905232, 9278503, 16738553
  Pfam: PF03573

1.B.25.1.14  OdpF (OccK2) glucuronate-selective porin; may also transport benzoate and vanillate (Eren et al., 2012). 3-d structure is known (3SZD).
  Example: OdpF of Pseudomonas aeruginosa (Q9I6P8) [Gram-negative bacteria]
  Substrates: D-glucuronate, benzoate, methyl vanillate
  Protein: PA0240 (Q9I6P8) - Probable porin - Pseudomonas aeruginosa (strain ATCC 15692 / PAO1 / 1C / PRS 101 / LMG 12228)
  Structures: 3SZD, 4FMS
  PMIDs: 10984043
  Pfam: PF03573

1.B.25.1.15  Outer membrane porin
  Example: Ftrac_3105 of Marivirga tractuosa [Gram-negative bacteria]
  Substrates: molecule
  Protein: E4TUI7 - Outer membrane porin - Marivirga tractuosa (strain ATCC 23168 / DSM 4126 / NBRC 15989 / NCIMB 1408 / VKM B-1430 / H-43) (Microscilla tractuosa)
  Pfam: PF03573

1.B.25.1.16  Outer membrane porin
  Example: Tint_2055 of Thiomonas intermedia [Gram-negative bacteria]
  Substrates: molecule
  Protein: D5X2S5 - Outer membrane porin - Thiomonas intermedia (strain K12) - 1 TMS
  Pfam: PF03573

1.B.25.1.17  Outer membrane porin
  Example: Sdel_0469 of Sulfurospirillum deleyianum [Gram-negative bacteria]
  Substrates: molecule
  Protein: D1AZN9 - Outer membrane porin - Sulfurospirillum deleyianum (strain ATCC 51133 / DSM 6946 / 5175) - 1 TMS
  Pfam: PF03573

1.B.25.1.18  Outer membrane porin, OprD family
  Example: SULAZ_1441 of Sulfurihydrogenibium azorense [Gram-negative bacteria]
  Substrates: molecule
  Protein: C1DWC1 - Outer membrane porin, OprD family - Sulfurihydrogenibium azorense (strain Az-Fu1 / DSM 15241 / OCM 825)
  PMIDs: 19136599
  Pfam: PF03573

1.B.25.1.19  Outer membrane porin, OprD family
  Example: PROVRUST_07396 of Providencia rustigianii DSM 4541 [Gram-negative bacteria]
  Substrates: molecule
  Protein: D1P591 - Outer membrane porin, OprD family - Providencia rustigianii DSM 4541 - 1 TMS
  Pfam: PF03573

1.B.25.1.20  Outer membrane porin
  Example: Sulku_2564 of Sulfuricurvum kujiense [Gram-negative bacteria]
  Substrates: molecule
  Protein: E4U3F7 - Outer membrane porin - Sulfuricurvum kujiense (strain ATCC BAA-921 / DSM 16994 / JCM 11577 / YK-1) - 1 TMS
  Pfam: PF03573

1.B.25.1.21  Outer membrane porin
  Example: Atc_1106 of Acidithiobacillus caldus [Gram-negative bacteria]
  Substrates: molecule
  Protein: F9ZLK5 - Outer membrane porin - Acidithiobacillus caldus (strain SM-1) - 1 TMS
  PMIDs: 21703548
  Pfam: PF03573

1.B.25.1.22  Outer membrane porin
  Example: Sdel_0019 of Sulfurospirillum deleyianum [Gram-negative bacteria]
  Substrates: molecule
  Protein: D1B0R3 - Outer membrane porin - Sulfurospirillum deleyianum (strain ATCC 51133 / DSM 6946 / 5175) - 1 TMS
  Pfam: PF03573

1.B.25.1.23  Outer membrane porin, OprD family
  Example: Dsui_2952 of Azospira oryzae [Gram-negative bacteria]
  Substrates: molecule
  Protein: G8QGV5 - Outer membrane porin, OprD family - Azospira oryzae (strain ATCC BAA-33 / DSM 13638 / PS)
  PMIDs: 22535943
  Pfam: PF03573

1.B.25.1.24  Outer membrane porin, OprD family
  Example: CBGD1_2399 of Campylobacterales bacterium GD 1 [Gram-negative bacteria]
  Substrates: molecule
  Protein: B6BND9 - Outer membrane porin, OprD family - Campylobacterales bacterium GD 1 - 1 TMS
  Pfam: PF03573

1.B.25.1.25  Uncharacterized protein
  Example: SMGD1_0130 of Sulfurimonas gotlandica GD1 [Gram-negative bacteria]
  Protein: H1FSB1 - Uncharacterized protein - Sulfurimonas gotlandica GD1 - 1 TMS
  PMIDs: 22203982
  Pfam: PF03573

1.B.25.1.26  Outer membrane porin
  Example: Sulku_1154 of Sulfuricurvum kujiense [Gram-negative bacteria]
  Substrates: molecule
  Protein: E4TWX6 - Outer membrane porin - Sulfuricurvum kujiense (strain ATCC BAA-921 / DSM 16994 / JCM 11577 / YK-1) - 1 TMS
  Pfam: PF03573

1.B.25.1.27  Outer membrane porin
  Example: Sputcn32_0255 of Shewanella putrefaciens [Gram-negative bacteria]
  Substrates: molecule
  Protein: A4Y207 - Outer membrane porin - Shewanella putrefaciens (strain CN-32 / ATCC BAA-453)
  Pfam: PF03573

1.B.25.1.28  Putative outer membrane porin
  Example: SMGD1_2744 of Sulfurimonas gotlandica GD1 [Gram-negative bacteria]
  Substrates: molecule
  Protein: H1FTF7 - Putative outer membrane porin - Sulfurimonas gotlandica GD1
  PMIDs: 22203982
  Pfam: PF03573

1.B.25.1.29  Outer membrane porin
  Example: Sdel_2087 of Sulfurospirillum deleyianum [Gram-negative bacteria]
  Substrates: molecule
  Protein: D1B4S9 - Outer membrane porin - Sulfurospirillum deleyianum (strain ATCC 51133 / DSM 6946 / 5175) - 1 TMS
  Pfam: PF03573

1.B.25.1.30  Outer membrane porinNoneSulku_1034 of Sulfuricurvum kujiense
  Substrates: molecule
  Protein: E4U327 - Outer membrane porin - Sulfuricurvum kujiense (strain ATCC BAA-921 / DSM 16994 / JCM 11577 / YK-1)
  Pfam: PF03573

1.B.25.1.31  Putative porin
  Example: Putative porin of Shewanella sediminis [γ-Proteobacteria]
  Substrates: molecule
  Protein: A8FY66 - Putative uncharacterized protein - Shewanella sediminis (strain HAW-EB3) - 1 TMS

1.B.25.1.32  Outer membrane tyrosine-specific porin, OpdT (Tamber et al. 2006).
  Example: OpdT of Pseudomonas aeruginosa [Proteobacteria]
  Substrates: tyrosine
  Protein: B7V849 - Tyrosine porin OpdT - Pseudomonas aeruginosa (strain LESB58) - 1 TMS

1.B.25.1.33  Putative porin
  Example: Porin of Sulfurihydrogenibium azorense [Aquificae]
  Substrates: molecule
  Protein: C1DWZ6 - Putative uncharacterized protein - Sulfurihydrogenibium azorense (strain Az-Fu1 / DSM 15241 / OCM 825) - 1 TMS

1.B.25.1.34  The outer membrane porin, OdpQ of 421 aas. opdQ is transcriptionally repressed under low oxygen but increased in the presence of nitrate. The nitrate-induced regulation is dependent on NarL via the NarXL two-component system. In addition, NaCl-induced osmotic stress increases OpdQ production among most of the clinical strains evaluated (Fowler and Hanson 2015).
  Example: OdpQ of Pseudomonas aeruginosa
  Substrates: molecule
  Protein: V6ACX2 - Porin - Pseudomonas aeruginosa MH27 - 1 TMS

1.B.25.1.35  Benzoate-specific porin protein of 397 aas and 1 N-terminal TMS, BenF (Choudhary et al. 2017).
  Example: BenF of Pseudomonas putida
  Substrates: benzoate
  Protein: Q9L7X9 - Benzoate-specific porin-like protein - Pseudomonas putida

1.B.25.1.36  BenP porin (Clark et al. 2002). Probably transports aromatic compounds such as benzoate for degradation.
  Example: BenP of Acinetobacter sp.ADP1 (Acinetobacter baylyi) [Proteobacteria]
  Protein: benP (Q6FCB4) - Putative porin for benzoate transport (BenP) - Acinetobacter baylyi (strain ATCC 33305 / BD413 / ADP1) - 1 TMS

1.B.25.1.37  Putative porin of 430 aas and 1 N-terminal TMS, NicP.
  Example: NicP of Pseudomonas putida
  Protein: nicP (Q88FY7) - Porin-like protein NicP - Pseudomonas putida (strain ATCC 47054 / DSM 6125 / CFBP 8728 / NCIMB 11950 / KT2440)

1.B.25.1.38  OprD or OccAB1 of 418 aas and 1 N-terminal TMS. The 3-d structure has been determined for 4 similar porins, OccAB1 - 4 (Zahn et al. 2016). Probably allows the uptake of small molecules including sugars, amino acids and some antibiotics. The transport properties have been studied (Benkerrou and Ceccarelli 2018).
  Example: OprD of Acinetobacter baumannii
  Substrates: amino acid, pentose, hexose
  Protein: WP_000421436.1 - outer membrane porin, OprD family - Acinetobacter baumannii - 1 TMS

1.B.25.1.39  Outer membrane porin of 446 aas, OprE.
  Example: OprE of Pseudomonas putida (Arthrobacter siderocapsulatus)
  Substrates: molecule
  Protein: Q8KZR2 - Outer membrane porine - Pseudomonas putida (Arthrobacter siderocapsulatus)

1.B.25.1.40  Chitoporin, of 467 aas with one N-terminal TMS, transports chitobiose across the outer membrane of S. marcesces for hydrolysis by a chitobiase in the periplasm or taken up into the cell by a phosphotransferase system specific for chitobiose (Palmer et al. 2021). This chitoporin protein is 74% identical to TC# 1.B.25.1.13 (YbfM of E. coli) which may be a chitobiose porin. phosphotransferase system.
  Example: Chitoporin of Serratia marcesens
  Substrates: N,N'-diacetylchitobiose
  Protein: XUQ42235.1 - chitoporin ChiP - Serratia marcescens - 1 TMS

1.B.25.1.41  
  Substrates: molecule
  Protein: GFR68317.1

1.B.25.2.1  Putative porin of 278 aas
  Example: PP of Lentisphaera araneosa [Lentisphaerae]
  Substrates: benzoate
  Protein: A6DS17 - Uncharacterized protein - Lentisphaera araneosa HTCC2155

1.B.25.2.2  Uncharacterized outer membrane porin of 388 aas and 1 N-terminal TMS.
  Example: OMP of Sulfurospirillum barnesii
  Protein: I3XY70 - Putative outer membrane protein - Sulfurospirillum barnesii (strain ATCC 700032 / DSM 10660 / SES-3)

1.B.25.2.3  Putative porin of 402 aas.
  Example: Porin of Arcobacter porcinus]
  Protein: WP_066246636.1 - hypothetical protein - Arcobacter porcinus - 1 TMS

1.B.25.3.1  Outer membrane porin, OprD, of 448 aas and 1 N-terminal TMS.
  Example: OprD of Acinetobacter baumannii
  Protein: WP_306218488.1 - OprD family outer membrane porin - Acinetobacter baumannii

1.B.25.3.2  
  Substrates: molecule